Toxins, antitoxins and immunity against toxins/ based on similarity

Organism: Bacillus subtilis 168
Source: SubtiWiki functional category

Parent categories: Lifestyles > Coping with stress

Genes and their functions:
- wapA (BSU_39230): intercellular competition
   product: cell wall-associated protein precursor
   reaction: the C-terminal toxic domain has RNase activity (cleaves tRNAs) [PMID 23572593]
   effectors: wapI inhibits the toxic activity of wapA [PMID 23572593]
   localization: extracellular (signal peptide), cell wall binding domain as retention signal, major constituent of the secretome [PMID 18957862]
- wapI (BSU_39220): intercellular competition
   product: immunity protein
   reaction: wapI inhibits the toxic activity of wapA [PMID 23572593]
   modification: phosphorylation on (Tyr-102 OR Ser-105) [PMID 17218307]
   essential: yes
- ybgB (BSU_02380): unknown
   localization: cell membrane (according to UniProt)
- yczM (BSU_03788): unknown
- yczN (BSU_03789): unknown
- yocD (BSU_19170): unknown
- yokG (BSU_21600): unknown
- yonT (BSU_21000): unknown
   product: toxin
